Reaction: (24S)-hydroxycholesterol (MNXM1103818) + [Oxidized NADPH---hemoprotein reductase] (MNXM729103) + H2O (WATER) = cholesterol (MNXM726122) + [Reduced NADPH---hemoprotein reductase] (MNXM728239) + O2 (MNXM735438)
Not balanced or not checked.
Compounds:
- (24S)-hydroxycholesterol (MNXM1103818; chebi:34310), C27H46O2, charge 0, SMILES CC(C)[C@@H](O)CC[C@@H](C)[C@H]1CC[C@H]2[C@@H]3CC=C4C[C@@H](O)CC[C@]4(C)[C@H]3CC[C@]12C
- [Oxidized NADPH---hemoprotein reductase] (MNXM729103; keggC:C03161)
- H2O (WATER; mnx:WATER), H2O, charge 0, SMILES [H]O[H]
- cholesterol (MNXM726122; chebi:16113), C27H46O, charge 0, SMILES CC(C)CCC[C@@H](C)[C@H]1CC[C@H]2[C@@H]3CC=C4C[C@@H](O)CC[C@]4(C)[C@H]3CC[C@]12C
- [Reduced NADPH---hemoprotein reductase] (MNXM728239; keggC:C03024)
- O2 (MNXM735438; chebi:15379), O2, charge 0, SMILES O=O

The same reaction in each source database:
- KEGG: Cholesterol + [Reduced NADPH---hemoprotein reductase] + Oxygen <=> Cerebrosterol + [Oxidized NADPH---hemoprotein reductase] + H2O

Names: cholesterol,NADPH-hemoprotein reductase:oxygen oxidoreductase (24-hydroxylating); cholesterol 24-hydroxylase
EC numbers: 1.14.14.25 (cholesterol 24-hydroxylase)
Source identifiers: KEGG R07207
MetaNetX MNXR145868
